Inhibition, 5α-reductase leads to Decrease, dihydrotestosterone (DHT) levels
Key event relationship 1880, AOP-Wiki
Upstream event: Inhibition, 5α-reductase
Downstream event: Decrease, dihydrotestosterone (DHT) levels

Taxa (evidence): mammals (high)
Life stages: During development and at adulthood (high)
Sex: Mixed (high)

Part of:
- Inhibition of 5α-reductase leading to decreased population growth rate via impaired fecundity in female fish (AOP 289)
- 5α-reductase inhibition leading to short anogenital distance (AGD) in male (mammalian) offspring (AOP 305)
- 5α-reductase inhibition leading to hypospadias in male (mammalian) offspring (AOP 571)
- 5α-reductase inhibition leading to increased nipple retention (NR) in male (rodent) offspring (AOP 576)

Description:
This key event relationship (KER) links inhibition of 5α-reductase activity to decreased dihydrotestosterone (DHT) levels.
There are three isozymes of 5α-reductase: type 1, 2, and 3. 5α-reductase type 2 is mainly involved in the synthesis of 5α-DHT from testosterone (T) (Robitaille & Langlois, 2020), although 5α-reductase type 1 can also facilitate this reaction, but with lower affinity for T (Nikolaou et al., 2021). The type 1 isoform is also involved in the alternative (‘backdoor’) pathway for DHT formation, facilitating the conversion of progesterone or 17OH-progesterone to dihydroprogesterone or 5α-pregnan-17α-ol-3,20-dione, respectively, whereafter several subsequent reactions will ultimately lead to the formation of DHT (Miller & Auchus, 2019). The quantitative importance of the alternative pathway remains unclear (Alemany, 2022). The type 1 and type 2 isoforms of 5α-reductase are the primary focus of this KER.
The direct conversion of T to 5α-DHT mainly takes place in the target tissue (Robitaille & Langlois, 2020). In mammals, the type 1 isoform is found in the scalp and other peripheral tissues (Miller & Auchus, 2011), such as liver, skin, prostate (Azzouni et al., 2012), bone, ovaries, and adipose tissue (Nikolaou et al., 2021). The type 2 isoform is expressed mainly in male reproductive tissues (Miller & Auchus, 2011), but also in liver, scalp, and skin (Nikolaou et al., 2021). The expression level of both isoforms depend on the developmental stage and the tissue.

Evidence collection:
This KER is considered canonical knowledge and supporting literature was mainly sourced from key review articles from the open literature.

Biological plausibility:
The biological plausibility of this KER is considered high.
5α-reductase can catalyze the conversion of T to DHT. The substrates for 5α-reductases are 3-oxo (3-keto), Δ4,5 C19/C21 steroids such as testosterone and progesterone. The enzymatic reaction leads to an irreversible breakage of the double bond between carbon 4 and 5 and subsequent insertion of a hydride anion at carbon 5 and insertion of a proton at carbon 4. The reaction is aided by the cofactor NADPH (Azzouni et al., 2012). By inhibiting this enzyme, the described catalyzed reaction will be inhibited, leading to a decrease in DHT levels.
In both humans and rodents, DHT is important for the in utero differentiation and growth of the prostate and male external genitalia. Besides its critical role during fetal development, DHT also induces growth of facial and body hair during puberty in humans (Azzouni et al., 2012).

Empirical evidence:
The empirical evidence for this KER is considered high
Dose concordance
Several inhibitors of 5α-reductases have been developed for pharmacological uses. Inhibition of the enzymatic conversion of radiolabeled substrate has been illustrated (Table 1) and data display dose-concordance, with increasing concentrations of inhibitor leading to lower 5α-reductase product formation. These studies at large rely on conversion of radiolabeled substrate and hence serve as indirect measurements.
Table 1: Dose concordance from selected in vitro test systems
Test system | Model description | Stressor | Effect | Reference
HEK-293 cells | Cells stably transfected human 5α-reductase type 1 and 2 used to measure conversion of [14C]labeled steroids | Finasteride | Type 1: IC50 = 106.9 µM Type 2: IC50 = 14.3 µM | (Yamana et al., 2010)
| | Dutasteride | Type 1: IC50 = 8.7 µM Type 2: IC50 = 57 µM |
COS cells | Cell homogenates from transfected cells with human and rat 5α-reductase (unknown isoform) used to measure conversion of radiolabeled testosterone | Finasteride | Human: IC50 ≈ 1 µM Ki = 340-620 nM Rat: IC50 ≈ 0.1 µM Ki = 3-5 nM | (Andersson & Russell, 1990)
| | 4-MA | Human: IC50 ≈ 0.1 µM Ki = 7-8 nM Rat: IC50 ≈ 0.1 µM Ki = 5-7 nM |
CHO cells | Stably transfected with human 5α-reductase type 1 and 2 | Finasteride | Type 1: Ki = 325 nM Type 2: Ki = 12 nM | (Thigpens et al., 1993)
| | 4-MA | Type 1: Ki = 8 nM Type 2: Ki = 4 nM |
Isolated enzyme | Human 5α-reductase type 1 and 2 used to measure conversion of radiolabeled substrate of both isoforms | Finasteride | Type 1: Ki = > 200 nM Type 2: Ki = 0.45 nM | (Peng et al., 2020)
| | Dutasteride | Type 1: Ki = 39 nM Type 2: Ki = 1.1 nM |
These in vitro studies clearly show effects on the enzymatic reaction induced by 5α-reductases in a concentration dependent manner (Andersson & Russell, 1990; Thigpens et al., 1993; Yamana et al., 2010).
In the intact organism, when 5α-reductase type 2 activity is lacking through e.g. inhibitor treatment or knockout, this will result in decreased 5α-DHT locally in the tissues, but also in blood (Robitaille & Langlois, 2020). This has been demonstrated in humans, rats, monkeys, and mice (Robitaille et al. 2020).
Finasteride is a specific inhibitor of 5α-reductase type 2 (Russell & Wilson, 1994). Men with androgenic alopecia were treated with increasing concentrations of finasteride and presented with decreased DHT levels in biopsies from scalp, as well as a decrease in serum DHT levels with dose dependency being most apparent in serum, up to about 70% decrease (Drake et al., 1999). Likewise, men treated with dutasteride exhibited a clear dose-dependent decrease in serum DHT after 24 weeks treatment with a maximum efficacy of about 98% (Clark et al., 2004).
Other evidence
Males with deficiency in 5α-reductases are typically born with ambiguous external genitalia. They also present with small prostate, minimal facial hair and acne, or temporal hair loss. Comparison of affected individuals to non-affected individuals in regard to T/DHT ratio, conversion of infused radioactive T, and ratios of urinary metabolites of 5α-reductase and 5β-reductase concluded that these phenotypic characteristics were due to 5α-reductase defects that resulted in less conversion of T to DHT (Okeigwe et al. 2014). Mutations in the 5α-reductase gene can result in boys being born with moderate to severe undervirilization phenotypes (Elzenaty 2022).

Quantitative understanding:
Inhibitors of 5α-reductase are important for the prevention and treatment of many diseases. There are several compounds that have been developed for pharmaceutical purposes and they can target the different isoforms with different affinity. Examples of inhibitors are finasteride and dutasteride. Finasteride mainly has specificity for the type 2 isoform, whereas dutasteride inhibits both type 1 and 2 isoforms (Miller & Auchus, 2011).
These differences in isoform specificity reflects in the effects on DHT serum levels, hence the broader specificity of dutasteride leads to > 90% decrease in patients with benign prostatic hyperplasia, in comparison to 70% with finasteride administration (Nikolaou et al., 2021).

Response-response relationship:
Enzyme inhibition can occur in different ways e.g. both competitive and non-competitive. The inhibition model depends on the specific inhibitor and hence a generic quantitative response-response relationship is difficult to derive.

Time scale:
An inhibition of 5α-reductases would lead to an immediate change in DHT levels at the molecular level. However, the time-scale for systemic effects on hormone levels are challenging to estimate.

Feedback loops:
Androgens can regulate gene expression of 5α-reductases (Andersson et al., 1989; Berman & Russell, 1993).

Taxonomic applicability:
This KE is applicable for both sexes, across developmental stages into adulthood, in numerous cells and tissues, and across mammalian taxa. It is, however, acknowledged that this KER most likely has a much broader domain of applicability extending to non-mammalian vertebrates. AOP developers are encouraged to add additional relevant knowledge to expand on the applicability to also include other vertebrates.

References:
Alemany, M. (2022). The Roles of Androgens in Humans: Biology, Metabolic Regulation and Health. In International Journal of Molecular Sciences (Vol. 23, Issue 19). MDPI. https://doi.org/10.3390/ijms231911952
Andersson, S., Bishop, R. W., & Russell$, D. W. (1989). THE JOURNAL OF BIOLOGICAL CHEMISTRY Expression Cloning and Regulation of Steroid 5cw-Reductase, an Enzyme Essential for Male Sexual Differentiation* (Vol. 264, Issue 27).
Andersson, S., & Russell, D. W. (1990). Structural and biochemical properties of cloned and expressed human and rat steroid 5a-reductases. Proc. Natl. Acad. Sci. USA, 87, 3640–3644. https://www.pnas.org
Azzouni, F., Godoy, A., Li, Y., & Mohler, J. (2012). The 5 alpha-reductase isozyme family: A review of basic biology and their role in human diseases. In Advances in Urology. https://doi.org/10.1155/2012/530121
Berman, D. M., & Russell, D. W. (1993). Cell-type-specific expression of rat steroid 5a-reductase isozymes (sexual development/androgens/prostate/stroma/epithelium). In Proc. Natl. Acad. Sci. USA (Vol. 90). https://www.pnas.org
Clark, R. V., Hermann, D. J., Cunningham, G. R., Wilson, T. H., Morrill, B. B., & Hobbs, S. (2004). Marked Suppression of Dihydrotestosterone in Men with Benign Prostatic Hyperplasia by Dutasteride, a Dual 5α-Reductase Inhibitor. Journal of Clinical Endocrinology and Metabolism, 89(5), 2179–2184. https://doi.org/10.1210/jc.2003-030330
Drake, L., Hordinsky, M., Fiedler, V., Swinehart, J., Unger, W. P., Cotterill, P. C., Thiboutot, D. M., Lowe, N., Jacobson, C., Whiting, D., Stieglitz, S., Kraus, S. J., Griffin, E. I., Weiss, D., Carrington, P., Gencheff, C., Cole, G. W., Pariser, D. M., Epstein, E. S., … City, O. (1999). The effects of finasteride on scalp skin and serum androgen levels in men with androgenetic alopecia.
Miller, W. L., & Auchus, R. J. (2011). The molecular biology, biochemistry, and physiology of human steroidogenesis and its disorders. Endocrine Reviews, 32(1), 81–151. https://doi.org/10.1210/er.2010-0013
Miller, W. L., & Auchus, R. J. (2019). The “backdoor pathway” of androgen synthesis in human male sexual development. PLoS Biology, 17(4). https://doi.org/10.1371/journal.pbio.3000198
Nikolaou, N., Hodson, L., & Tomlinson, J. W. (2021). The role of 5-reduction in physiology and metabolic disease: evidence from cellular, pre-clinical and human studies. In Journal of Steroid Biochemistry and Molecular Biology (Vol. 207). Elsevier Ltd. https://doi.org/10.1016/j.jsbmb.2021.105808
Peng, H. M., Valentin-Goyco, J., Im, S. C., Han, B., Liu, J., Qiao, J., & Auchus, R. J. (2020). Expression in escherichia coli, purification, and functional reconstitution of human steroid 5α-reductases. Endocrinology (United States), 161(8), 1–11. https://doi.org/10.1210/ENDOCR/BQAA117
Robitaille, J., & Langlois, V. S. (2020). Consequences of steroid-5α-reductase deficiency and inhibition in vertebrates. In General and Comparative Endocrinology (Vol. 290). Academic Press Inc. https://doi.org/10.1016/j.ygcen.2020.113400
Russell, D. W., & Wilson, J. D. (1994). STEROID Sa-REDUCTASE: TWO GENES/TWO ENZYMES. www.annualreviews.org
Thigpens, A. E., Cala, K. M., & Russell, D. W. (1993). Characterization of Chinese Hamster Ovary Cell Lines Expressing Human Steroid 5a-Reductase Isozymes. The Journal of Biological Chemistry, 268(23), 17404–17412.
Yamana, K., Fernand, L., Luu-The, V., & Luu-The, V. (2010). Human type 3 5α-reductase is expressed in peripheral tissues at higher levels than types 1 and 2 and its activity is potently inhibited by finasteride and dutasteride. Hormone Molecular Biology and Clinical Investigation, 2(3), 293–299. https://doi.org/10.1515/HMBCI.2010.035